Organism: Chlorella vulgaris (Green alga)

Sub-pathway: malonyl-CoA from acetyl-CoA
Step 1 of 1: Acetyl-coenzyme A carboxylase carboxyl transferase subunit beta, chloroplastic, gene accD, UniProt P56293, EC 2.1.3.15
  N(6)-carboxybiotinyl-L-lysyl-[protein] + acetyl-CoA = N(6)-biotinyl-L-lysyl-[protein] + malonyl-CoA [RHEA:54728]
  Cofactors: Zn(2+)
  Location: Plastid, chloroplast stroma
  Function: Component of the acetyl coenzyme A carboxylase (ACC) complex. Biotin carboxylase (BC) catalyzes the carboxylation of biotin on its carrier protein (BCCP) and then the CO(2) group is transferred by the transcarboxylase to acetyl-CoA to form malonyl-CoA.
  Evidence for the pathway: by sequence model

Pathway: malonyl-CoA biosynthesis (lipid metabolism) in Chlorella vulgaris (Green alga).
